A drug

Properties:
  Formula: C10H16NO. Cl
  Exact mass: 201.0920
  Mol weight: 201.69

Efficacy:
  Antidote (to curare principles), Diagnostic aid (myasthenia gravis)

Diseases:
  Myasthenia gravis (emergency treatment)

Targets:
  ACHE

Pathways of the targets:
  Cholinergic synapse (hsa04725)

Class:
  Neuropsychiatric agent
  DG01595  Cholinesterase inhibitor
  DG01593  Acetylcholinesterase inhibitor

This drug is Edrophonium chloride (JP19/USP/INN).
KEGG drug D00994
Also called: Enlon (TN); Tensilon (TN)

Classification:
  Anatomical Therapeutic Chemical (ATC) classification > V VARIOUS > V04 DIAGNOSTIC AGENTS > V04C OTHER DIAGNOSTIC AGENTS > V04CX Other diagnostic agents > V04CX07 Edrophonium
  Therapeutic category of drugs in Japan > 7  Agents not mainly for therapeutic purpose > 72  Intracorporeal diagnostic agents > 722  Various function testing reagents > 7229  Others
  Drug groups > Neuropsychiatric agent > DG01595  Cholinesterase inhibitor > DG01593  Acetylcholinesterase inhibitor
  Target-based classification of drugs > Enzymes > Hydrolases (EC3) > Carboxylic-ester hydrolases > ACHE
  Drugs listed in the Japanese Pharmacopoeia > Chemicals

Comment:
  Reversible cholinesterase inhibitor
  Therapeutic category: 7229
  ATC code: V04CX07
  Product: D00994<JP>

Cross-references:
  CAS: 116-38-1
  PubChem: 7848057
  ChEBI: 4759
  LigandBox: D00994
  NIKKAJI: J259.353J
